iAM_Pc455: Cholesterol metabolism
Organism: Plasmodium cynomolgi strain B
1 reaction and 1 gene.
The model file names no subsystems; reactions are grouped by the subsystem or pathway that their identifiers have in BiGG, VMH, KEGG or MetaCyc, so a group may be only a fragment of its pathway.

1. Farnesyltranstransferase, EC 2.5.1.29
   Farnesyl diphosphate + Isopentenyl diphosphate => Geranylgeranyl diphosphate + Diphosphate  (cytosol)
   Genes: PCYB_095270
   Rhea 17656, 17653; KEGG R02061; MetaNetX MNXR99650